L-leucine biosynthesis in Thermus thermophilus (strain ATCC 27634 / DSM 579 / HB8)

Class: Amino-acid biosynthesis

Sub-pathway: L-leucine from 3-methyl-2-oxobutanoate
Step 2 of 4: 3-isopropylmalate dehydratase large subunit, gene leuC (TTHA1228), UniProt Q9ZND5, EC 4.2.1.33
  (2R,3S)-3-isopropylmalate = (2S)-2-isopropylmalate [RHEA:32287]
  Cofactors: [4Fe-4S] cluster
  Function: Catalyzes the isomerization between 2-isopropylmalate and 3-isopropylmalate, via the formation of 2-isopropylmaleate.
  Evidence for the pathway: by sequence model
Step 2 of 4: 3-isopropylmalate dehydratase small subunit, gene leuD (TTHA1229), UniProt Q9ZND4, EC 4.2.1.33
  (2R,3S)-3-isopropylmalate = (2S)-2-isopropylmalate [RHEA:32287]
Step 3 of 4: 3-isopropylmalate dehydrogenase, gene leuB (TTHA1230), UniProt Q5SIY4, EC 1.1.1.85
  (2R,3S)-3-isopropylmalate + NAD(+) = 4-methyl-2-oxopentanoate + CO2 + NADH [RHEA:32271]
  Cofactors: Mg(2+), Mn(2+)
  Location: Cytoplasm
  Function: Catalyzes the oxidation of 3-carboxy-2-hydroxy-4-methylpentanoate (3-isopropylmalate) to 3-carboxy-4-methyl-2-oxopentanoate. The product decarboxylates to 4-methyl-2 oxopentanoate.
